Curated chemical-gene interactions, Comparative Toxicogenomics Database
Organism: Gallus gallus

Effects on cell and tissue processes:
- [[Aminolevulinic Acid co-treated with Glutethimide] results in increased porphyrin-containing compound biosynthetic process] which results in increased abundance of the compound, in Hepatocytes, Cells, Cultured (PMID 2759551)
- [Chlorodiphenyl (54% Chlorine) results in increased porphyrin-containing compound biosynthetic process] which results in increased abundance of the compound, in Embryo, Nonmammalian, Hepatocytes, Cells, Cultured (PMID 6525176)
- Deferoxamine inhibits the reaction [[Chlorodiphenyl (54% Chlorine) results in increased porphyrin-containing compound biosynthetic process] which results in increased abundance of the compound], in Embryo, Nonmammalian, Hepatocytes, Cells, Cultured (PMID 6525176)
- [[ferric nitrilotriacetate co-treated with Glutethimide] results in increased porphyrin-containing compound biosynthetic process] which results in increased abundance of the compound, in Hepatocytes, Cells, Cultured (PMID 2759551)
- ferric nitrilotriacetate promotes the reaction [[Chlorodiphenyl (54% Chlorine) results in increased porphyrin-containing compound biosynthetic process] which results in increased abundance of the compound], in Embryo, Nonmammalian, Hepatocytes, Cells, Cultured (PMID 6525176)
- [Glutethimide results in increased porphyrin-containing compound biosynthetic process] which results in increased abundance of the compound, in Hepatocytes, Cells, Cultured (PMID 2759551)

Compound: heptacarboxylic porphyrin (MeSH C042771)
